MNXR108178: 1,8-diazacyclotetradecane-2,9-dione lactamhydrolase

Reaction: N-(6-aminohexanoyl)-6-aminohexanoate (MNXM2137) = 1,8-diazacyclotetradecane-2,9-dione (MNXM4223) + H2O (WATER)
Mass and charge balanced.
EC numbers: 3.5.2.12 (6-aminohexanoate-cyclic-dimer hydrolase)

The same reaction in each source database:
- KEGG R03448 (1,8-diazacyclotetradecane-2,9-dione lactamhydrolase): 1,8-Diazacyclotetradecane-2,9-dione + H2O <=> N-(6-Aminohexanoyl)-6-aminohexanoate
- MetaCyc 3.5.2.12-RXN: 6-aminohexanoate cyclic dimer + H2O => 6-aminohexanoate linear dimer
- Rhea 16225: 1,8-diazacyclotetradecane-2,9-dione + H2O = N-(6-aminohexanoyl)-6-aminohexanoate
- ModelSEED rxn02468 (1,8-Diazacyclotetradecane-2,9-dione lactamhydrolase; 1,8-diazacyclotetradecane-2,9-dione lactamhydrolase; 6-aminohexanoate-cyclic-dimer hydrolase; R03448): H2O + 1,8-Diazacyclotetradecane-2,9-dione = N-(6-Aminohexanoyl)-6-aminohexanoate
